SBML model, repository sybila/biodivine-boolean-models: Cholesterol Regulatory Pathway (part 1 of 2)

Publication: PMID 19025648

BACKGROUND: Qualitative dynamics of small gene regulatory networks have been studied in quite some details both with synchronous and asynchronous analysis. However, both methods have their drawbacks: synchronous analysis leads to spurious attractors and asynchronous analysis lacks computational efficiency, which is a problem to simulate large networks. We addressed this question through the analysis of a major biosynthesis pathway. Indeed the cholesterol synthesis pathway plays a pivotal role in dislypidemia and, ultimately, in cancer through intermediates such as mevalonate, farnesyl pyrophosphate and geranyl geranyl pyrophosphate, but no dynamic model of this pathway has been proposed until now. RESULTS: We set up a computational framework to dynamically analyze large biological networks. This framework associates a classical and computationally efficient synchronous Boolean analysis with a newly introduced method based on Markov chains, which identifies spurious cycles among the results of the synchronous simulation. Based on this method, we present here the results of the analysis of the cholesterol biosynthesis pathway and its physiological regulation by the Sterol Response Element Binding Proteins (SREBPs), as well as the modeling of the action of statins, inhibitor drugs, on this pathway. The in silico experiments show the blockade of the cholesterol endogenous synthesis by statins and its regulation by SREPBs, in full agreement with the known biochemical features of the pathway. CONCLUSION: We believe that the method described here to identify spurious cycles opens new routes to compute large and biologically relevant models, thanks to the computational efficiency of synchronous simulation. Furthermore, to the best of our knowledge, we present here the first dynamic systems biology model of the human cholesterol pathway and several of its key regulatory control elements, hoping it would provide a good basis to perform in silico experiments and confront the resulting properties with published and experimental data. The model of the cholesterol pathway and its regulation, along with Boolean formulae used for simulation are available on our web site http://Bioinformaticsu613.free.fr. Graphical results of the simulation are also shown online. The SBML model is available in the BioModels database http://www.ebi.ac.uk/biomodels/ with submission ID: MODEL0568648427.

Compartments: cytosol

Species
- Acetoacetyl_CoA: symbol S_1; initial 0; levels 0-1. Acetoacetyl CoA Molecular Formula:
- HMG_CoA_Reductase_gene: symbol S_2; initial 0; levels 0-1. HMGCR ? 3-hydroxy-3-methylglutaryl-CoA reductase [Homo sapiens]
- Geranyl_pyrophosphate: symbol S_3; initial 0; levels 0-1. geranyl diphosphate Molecular Formula: C
- Isopentenyl_pyrophosphate: symbol S_4; initial 0; levels 0-1. isopentenyl pyrophosphate Molecular Formula: C
- Cyp51: symbol S_5; initial 0; levels 0-1. Lanosterol 14-alpha demethylase UniProt ID: Q16850
- HMG_CoA_Synthase_RNA: symbol S_6; initial 0; levels 0-1. Transcripts of either of the two genes to produce the two HMG synthase proteins which function in the mitochondria or cytoplasm:
- Statins: symbol S_7; initial 0; levels 0-1. A family of drugs that are HMG-CoA reductase inhibitors that lower cholesterol by inhibiting the enzyme HMG-CoA reductase, which is rate-limiting in the cholesterol synthesis pathway [1]. A potent example of a statin is: Lovastatin,
- Acetyl_CoA_acetyltransferase: symbol S_8; initial 0; levels 0-1. Can exist in the mitochondria or in the cytosol. Acetyl-CoA acetyltransferase, cytosolic (Homo sapiens), UniProt ID:Q9BWD1 Ac
- Insig_SREBP_SCAP: symbol S_9; initial 0; levels 0-1. Complex of proteins containing Insig1, SREBP (mostly SREBP2 but to a lesser degree SREBP1) and SCAP: Insulin-induced gene 1 protein (Homo sapiens), UniProt ID: O15503
- HMG_CoA_Synthase: symbol S_10; initial 0; levels 0-1. Can occur in the mitochondria or in the cytoplasm: Hydroxymethylglutaryl-CoA synthase, mitochondrial (Homo sapiens), UniProt ID: P54868 Hydroxymethylglutaryl-CoA synthase, cytoplasmic (Homo sapiens
- SREBP_SCAP: symbol S_11; initial 0; levels 0-1. Complex of SREBP (mostly SREBP2 but to a lesser degree SREBP1) and SCAP: Sterol regulatory element-binding protein 1(Homo sapiens), UniProt ID: P36956 Sterol regulatory element-binding protein 2 (Homo sapines),
- Cyp51_gene: symbol S_12; initial 0; levels 0-1. CYP51A1 cytochrome P450, family 51, subfamily A, polypeptide 1 [ Homo sapiens (human) ], Gene ID: 1595
- mSREBP: symbol S_13; initial 0; levels 0-1. SREBP (mostly SREBP2 but to a lesser degree SREBP1) Sterol regulatory element-binding protein 1 (Homo sapiens), UniProt ID:P36956 Sterol regulatory element-binding protein 2 (Homo sapiens),
- Cholesterol: symbol S_14; initial 0; levels 0-1. Important biological molecule and precursor to vitamins and steroids. PubChem ID:5997
- pSREBP: symbol S_15; initial 0; levels 0-1. Precursor to SREBP (mostly SREBP2 but to a lesser degree SREBP1) Sterol regulatory element-binding protein 1 (Homo sapiens), UniProt ID:P36956 Sterol regulatory element-binding protein 2 (Homo sapiens), UniProt ID:&
- Desmosterol: symbol S_16; initial 0; levels 0-1. Desmosterol Molecular Formula:
- Acetyl_CoA_acetyltransferase_RNA: symbol S_17; initial 0; levels 0-1. RNA transcript from either Mitochondrial: ACAT1
- FPP_Synthase: symbol S_18; initial 0; levels 0-1. Farnesyl pyrophosphate synthase UniProt ID: P14324
- HMG_CoA: symbol S_19; initial 0; levels 0-1. 3-hydroxy-3-methylglutaryl-coenzyme A Molecular Formula: C
- Mevalonic_Acid: symbol S_20; initial 0; levels 0-1. Mevalonic Acid Molecular Formula: C
- Dimethyl_allyl_pyrophosphate: symbol S_21; initial 0; levels 0-1. 3,3-dimethylallyl pyrophosphate Molecular Formula: C
- FPP_Synthase_RNA: symbol S_22; initial 0; levels 0-1. Transcript of: FDPS far
- Septdehydrocholesterol: symbol S_23; initial 0; levels 0-1. 7-dehydrocholesterol Molecular Formula: C
- HMG_CoA_Reductase: symbol S_24; initial 0; levels 0-1. 3-hydroxy-3-methylglutaryl-coenzyme A reductase UniProt ID: P04035